# ITGB5
Organism: Homo sapiens
Protein name: Integrin beta-5

Ligands in cell-cell communication lists:
- ADAM9 (Disintegrin and metalloproteinase domain-containing protein 9): listed by CellTalkDB, ConnectomeDB2025, EMBRACE (via LIANA), HPMR (via LIANA), LIANA consensus, LRdb, NicheNet v1, NicheNet v2, OmniPath ligrecextra, Ramilowski 2015, Raredon 2019, connectomeDB2020, iTALK; plasma membrane ligand; literature supported; stimulation; ADAM; PMID 11162558
- LTBP1 (Latent-transforming growth factor beta-binding protein 1): listed by CellTalkDB, Cellinker (via LIANA), ConnectomeDB2025, EMBRACE (via LIANA), LIANA consensus, LRdb, NicheNet v2, OmniPath ligrecextra, Ramilowski 2015, connectomeDB2020, iTALK; secreted ligand; literature supported; PMID 12358597, 16713569
- LTBP3 (Latent-transforming growth factor beta-binding protein 3): listed by CellTalkDB, Cellinker (via LIANA), ConnectomeDB2025, EMBRACE (via LIANA), LIANA consensus, LRdb, NicheNet v2, OmniPath ligrecextra, Ramilowski 2015, connectomeDB2020, iTALK; secreted ligand; literature supported; PMID 12358597
- VTN (Vitronectin): listed by CellTalkDB, ConnectomeDB2025, EMBRACE (via LIANA), LRdb, NicheNet v1, NicheNet v2, OmniPath ligrecextra, Ramilowski 2015, iTALK; putative; stimulation; PMID 32196115, 1532572, 1694173, 18599809
- CCN1 (CCN family member 1): listed by CellTalkDB, Cellinker (via LIANA), ConnectomeDB2025, EMBRACE (via LIANA), LIANA consensus, NicheNet v2, OmniPath ligrecextra, connectomeDB2020; secreted ligand; PMID 11287419, 16189514
- EDIL3 (EGF-like repeat and discoidin I-like domain-containing protein 3): listed by CellTalkDB, EMBRACE (via LIANA), LIANA consensus, LRdb, NicheNet v2, OmniPath ligrecextra, Ramilowski 2015, iTALK; putative; PMID 32196115
- ITGB3BP (Centromere protein R): listed by CellTalkDB, Cellinker (via LIANA), EMBRACE (via LIANA), LIANA consensus, LRdb, OmniPath ligrecextra, Ramilowski 2015, iTALK; literature supported; PMID 10579726, 16189514
- SERPINE1 (Plasminogen activator inhibitor 1): listed by CellTalkDB, EMBRACE (via LIANA), LIANA consensus, LRdb, NicheNet v2, OmniPath ligrecextra, Ramilowski 2015, iTALK; putative; PMID 32196115
- SPP1 (Osteopontin): listed by CellTalkDB, ConnectomeDB2025, LRdb, NicheNet v1, NicheNet v2, OmniPath ligrecextra, Qiao 2014, connectomeDB2020; secreted ligand; stimulation; PMID 32196115, 7592829, 16005200, 7537271, 27033701
- PLAU (Urokinase-type plasminogen activator): listed by CellTalkDB, EMBRACE (via LIANA), LIANA consensus, LRdb, OmniPath ligrecextra, Ramilowski 2015, iTALK; putative; PMID 32196115
- SORBS1 (Sorbin and SH3 domain-containing protein 1): listed by CellTalkDB, EMBRACE (via LIANA), LIANA consensus, LRdb, OmniPath ligrecextra, Ramilowski 2015, iTALK; putative; PMID 32196115
- COL18A1 (Collagen alpha-1(XVIII) chain): listed by CellTalkDB, LIANA consensus, LRdb, NicheNet v1, OmniPath ligrecextra; predicted; PMID 32196115
- COL4A2 (Collagen alpha-2(IV) chain): listed by CellTalkDB, LIANA consensus, LRdb, NicheNet v2, OmniPath ligrecextra; stimulation; PMID 32196115
- TGFB1 (Transforming growth factor beta-1 proprotein): listed by CellTalkDB, LIANA consensus, LRdb, NicheNet v1, OmniPath ligrecextra; predicted; PMID 32196115
- TGFB3 (Transforming growth factor beta-3 proprotein): listed by CellTalkDB, LIANA consensus, LRdb, NicheNet v1, OmniPath ligrecextra; predicted; PMID 32196115
- CYR61: listed by LRdb, NicheNet v1, Ramilowski 2015, iTALK; literature supported; predicted; PMID 11287419
- FNDC5 (Fibronectin type III domain-containing protein 5): listed by ConnectomeDB2025, LIANA consensus, NicheNet v2, connectomeDB2020; secreted ligand; PMID 30550785
- MFGE8 (Lactadherin): listed by Cellinker (via LIANA), ConnectomeDB2025, LIANA consensus, NicheNet v2; inferred from the human pair; PMID 17620600
- TLN1 (Talin-1): listed by CellTalkDB, LIANA consensus, LRdb, OmniPath ligrecextra; stimulation; PMID 32196115, 22025551, 19118207, 12606711
- VCL (Vinculin): listed by CellTalkDB, LIANA consensus, LRdb, OmniPath ligrecextra; PMID 32196115
- IBSP (Integrin-binding sialoprotein): listed by ConnectomeDB2025, NicheNet v1, NicheNet v2; PMID 9699501
- COL4A3 (Collagen alpha-3(IV) chain): listed by Cellinker (via LIANA), ConnectomeDB2025; PMID 14610079
- POSTN (Periostin): listed by ConnectomeDB2025, NicheNet v2; PMID 12235007
- ADP: listed by MetaLinksDB; metabolite binding; score 900
- ANGPTL4 (Angiopoietin-related protein 4): listed by ConnectomeDB2025; PMID 20952587
- Adenosine triphosphate: listed by MetaLinksDB; metabolite binding; score 900
- Calcium: listed by MetaLinksDB; metabolite binding; score 900
- F2 (Prothrombin): listed by Qiao 2014
- FCER2 (Low affinity immunoglobulin epsilon Fc receptor): listed by ConnectomeDB2025; PMID 22560905
- FN1 (Fibronectin): listed by NicheNet v1; predicted
- ICAM4 (Intercellular adhesion molecule 4): listed by ConnectomeDB2025; PMID 11435317
- PF4V1 (Platelet factor 4 variant): listed by Qiao 2014
- PPBP (Platelet basic protein): listed by Qiao 2014
- TGFBI (Transforming growth factor-beta-induced protein ig-h3): listed by NicheNet v2
- THBS4 (Thrombospondin-4): listed by ConnectomeDB2025; PMID 32567740
- TTR (Transthyretin): listed by Qiao 2014
- VWF (von Willebrand factor): listed by NicheNet v1; predicted